PGS1
Type: protein
Organism: Homo sapiens
Identifier: Q32NB8
Protein name: CDP-diacylglycerol--glycerol-3-phosphate 3-phosphatidyltransferase, mitochondrial

Curated causal relations that act on it:
CDP-diacylglycerol(2-) (small molecule) up-regulates the activity of PGS1 by chemical activation.
  Evidence (PMID 29034233; Homo sapiens): After activation of PA by the CDP-DAG synthase TAMM41 (Kutik et al., 2008), the phosphatidylglycerol phosphate synthase (PGS1) catalyzes the committed step by converting CDP-DAG to phosphatidylglycerol phosphate (PGP)